MNXR169609: reaction in the MetaNetX namespace

Reaction: reduced [NADPH--hemoprotein reductase] (MNXM1090405) + (4Z,7Z,10Z,13Z,16Z,19Z)-docosahexaenoate (MNXM7161) + O2 (MNXM735438) = oxidized [NADPH--hemoprotein reductase] (MNXM1090406) + 16,17-epoxy-(4Z,7Z,10Z,13Z,19Z)-docosapentaenoate (MNXM33495) + H2O (WATER)
Not balanced or not checked.
Compounds:
- reduced [NADPH--hemoprotein reductase] (MNXM1090405; rheaG:11964)
- (4Z,7Z,10Z,13Z,16Z,19Z)-docosahexaenoate (MNXM7161; chebi:77016), C22H31O2, charge -1, SMILES CC/C=C\C/C=C\C/C=C\C/C=C\C/C=C\C/C=C\CCC(=O)[O-]
- O2 (MNXM735438; chebi:15379), O2, charge 0, SMILES O=O
- oxidized [NADPH--hemoprotein reductase] (MNXM1090406; rheaG:11965)
- 16,17-epoxy-(4Z,7Z,10Z,13Z,19Z)-docosapentaenoate (MNXM33495; chebi:133932), C22H31O3, charge -1, SMILES CC/C=C\CC1OC1C/C=C\C/C=C\C/C=C\C/C=C\CCC(=O)[O-]
- H2O (WATER; mnx:WATER), H2O, charge 0, SMILES [H]O[H]

The same reaction in each source database:
- Rhea 51084: (4Z,7Z,10Z,13Z,16Z,19Z)-docosahexaenoate + reduced [NADPH--hemoprotein reductase] + O2 = 16,17-epoxy-(4Z,7Z,10Z,13Z,19Z)-docosapentaenoate + oxidized [NADPH--hemoprotein reductase] + H2O + H(+)
